Pathway figure: Major kinase signaling cascades involved in drug addiction
Paper: Protein Kinases and Addiction. Anna M. Lee, et al. Ann N Y Acad Sci. ;1141:22-57. PMC3050040, F1

Caption: Diagram of the major kinase signaling cascades involved in drug addiction. Dopamine receptors activate heterotrimeric G-proteins. D1 receptors activate stimulatory Gs, D2 receptors activate inhibitory Gi/o, and D1/D2 heteromers activate stimulatory Gq. Cannabinoid CB1 receptors and opioid receptors also activate Gi/o. Gαs and Gβγ released from Gi/o activate adenylyl cyclase, leading to increased cAMP levels which activate PKA. Induction of the transcription factor deltaFosB increases Cdk5 expression. Differential phosphorylation of DARPP-32 by PKA and Cdk5 inhibits or facilitates PKA signaling. Gβγ also activates GIRK channels leading to inhibition of excitability. Gαq and Gβγ activate PLC and PLD, leading to the activation of PKC. Several downstream PKA and PKC targets are listed at the bottom. Activation of ionotropic glutamate receptors and L-type calcium channels increases intracellular calcium levels, leading to activation of the Ras-Raf-MEK-ERK pathway. Activation of TrkB receptors also activates the ERK pathway, leading to the phosphorylation of transcription factors CREB and Elk-1. Examples of cross-talk between the PKA, PKC, Cdk5, and ERK signaling pathways are illustrated. This diagram is a simplification that does not incorporate differential expression of kinases in different brain regions and cell types.
